EEA1 (early endosome antigen 1)
Signalling relations curated in SPIKE. Organism: Homo sapiens.

Upstream: ATM regulates (effect not stated) EEA1 by phosphorylation. Shelly
Upstream: ATR regulates (effect not stated) EEA1 by phosphorylation. Stokes et al (Comb Lab) [Stokes 2007, PMID 18077418]
Interacts with: GIT1 [PMID 15383276]; RAB14 [PMID 16962593]; RUVBL1 (IP) [PMID 17353931]; KIF16B [PMID 17641687]; RAB22A (Y2H) [PMID 17145710]; TOM1 (Y2H) [PMID 17145710]; ZFYVE16 [PMID 14613930]; RAB5A (Y2H) [PMID 9697774, 16902405, 17145710]; IGF2R [PMID 16977309]